Organism: Rattus norvegicus
Assembly: Heterotetramer

Components:
- Gria1 (Glutamate receptor 1, UniProt P19490), 2 copies
- Gria2 (Glutamate receptor 2, UniProt P19491), 2 copies

Ligands: L-glutamate(1−) (CHEBI:29985); Quisqualic acid (CHEBI:8734); (S)-AMPA (CHEBI:34018)
PDB structures: 7OCC
EMDB maps: EMD-12803
Evidence: physical interaction evidence used in manual assertion (ECO:0000353); intact:EBI-8591434
References: PMID 17506699, PMID 33450848, PMID 30872532, PMID 19946266, PMID 34079129

Complex: GluA1-GluA2 AMPA receptor complex
Complex Portal accession: CPX-8766
Also called: AMPA-selective glutamate receptor complex; GluRA-GluRB receptor complex; GluRK1-GluRK2 receptor complex; AMPA (a-amino-3-hydroxy-5-methyl-4-isoxazolepropionic acid) receptor (AMPAR); GluR1-GluR2 receptor complex; Glutamate receptor complex

Ligand-gated ion channel implicated in nearly all aspects of development and function of the central nervous system (CNS). Post-synaptic ionotropic transmembrane receptor which increases membrane permeability for sodium, calcium, and potassium. Mediates the majority of excitatory synaptic transmissions upon binding to the excitatory neurotransmitter L-glutamate released from the presynapse of an adjacent cell. Activation of AMPARs induces depolarization of the postsynaptic membrane to mediate rapid synaptic signaling and precise information transfer at synapses. Assemble into tetramers in various combinations from four key subunits, GluA1 to GluA4. The GluA1/A2 heterodimer, dominant throughout the forebrain, is selectively recruited during long-term potentiation (LTP) at the key hippocampal synapse, CA3-CA1. The hippocampus is particularly vulnerable to AMPAR-mediated delayed neuronal death (DND) following ischemic stroke.

Properties: Binding sites for pore blockers lie within the transmembrane ion channel whereas, the binding sites for modulators of receptor desensitization and deactivation lie within the ligand-binding domain (LBD). LBDs, described as bilobate clamshell structures, coordinate L-glutamate and competitive antagonists in their interlobe cleft, and are arranged as two heterodimeric pairs that adopt the characteristic resting-state AMPARs conformation. LBD dimers associate to form a gating ring that opens in an iris-like fashion upon receptor activation.

Gene Ontology: AMPA glutamate receptor complex (GO:0032281); glutamate binding (GO:0016595); AMPA glutamate receptor activity (GO:0004971); postsynaptic membrane (GO:0045211); ionotropic glutamate receptor signaling pathway (GO:0035235); Schaffer collateral - CA1 synapse (GO:0098685)